Pathway: lipoprotein biosynthesis (diacylglyceryl transfer)
Organism: Chlamydia muridarum (strain MoPn / Nigg)

Class: Protein modification

Member: Phosphatidylglycerol--prolipoprotein diacylglyceryl transferase, gene lgt (TC_0523), UniProt Q9PKE2, EC 2.5.1.145
  L-cysteinyl-[prolipoprotein] + a 1,2-diacyl-sn-glycero-3-phospho-(1'-sn-glycerol) = an S-1,2-diacyl-sn-glyceryl-L-cysteinyl-[prolipoprotein] + sn-glycerol 1-phosphate + H(+) [RHEA:56712]
  Location: Cell inner membrane; Multi-pass membrane protein
  Evidence for the pathway: by sequence model
